# GNAS-Gnb1-GNG2-PTH2-PTH2R complex
Organism: Mammalia
Source: CORUM 5.0

Subunits:
- GNAS
- GNG2
- Gnb1
- PTH2
- PTH2R